Bordbar2011_HumanErythrocyte_MetabolicNetwork (BioModels MODEL1106080000): Phenylalanine metabolism
Organism: Homo sapiens
1 reaction and 1 gene.

- 2-Oxoglutarate + L-Phenylalanine <=> L-Glutamate + Phenylpyruvate in the cytoplasm. phenylalanine transaminase (EC 2.6.1.1, 2.6.1.5, 2.6.1.57), encoded by Got1.1.